Organism: Homo sapiens
Source: Phosphatome, family

Members (10):
CTDP1, CTDSP1, CTDSPL, CTDSPL2, SCP2, SCPEP1, SYCP1, SYCP3, TIMM50, UBLCP1

Category: FCP